ModelSEED biochemistry: compounds

N-acetylasparagine (cpd25519): formula C6H9N2O4, charge -1, mass 174.0; SMILES CC(=O)N[C@@H](CC(N)=O)C(=O)[O-]; InChIKey HXFOXFJUNFFYMO-BYPYZUCNSA-M; synonyms N2-acetyl-L-asparagine; Nalpha-acetyl-L-asparagine; MetaCyc CPD-8980
Nbeta-L-aspartyl-phenylalanine methyl ester (cpd25520): formula C14H18N2O5, charge 0, mass 294.0; SMILES COC(=O)[C@H](Cc1ccccc1)NC(=O)C[C@H]([NH3+])C(=O)[O-]; InChIKey SHHIPKDJQYIJJF-QWRGUYRKSA-N; MetaCyc CPD-8982
1-fluoro-2,4-dinitrobenzene (cpd25521): formula C6H3FN2O4, charge 0, mass 186.0; SMILES O=[N+]([O-])c1ccc(F)c([N+](=O)[O-])c1; InChIKey LOTKRQAVGJMPNV-UHFFFAOYSA-N; synonyms FDNB; MetaCyc CPD-8983
5-carboxyamino-1-(5-phospho-D-ribosyl)imidazole (cpd25523): formula C9H11N3O9P, charge -3, mass 339.0; SMILES O=C([O-])Nc1cncn1[C@@H]1O[C@H](COP(=O)([O-])[O-])[C@@H](O)[C@H]1O; InChIKey JHLXDWGVSYMXPL-XVFCMESISA-K; MetaCyc CPD-9005; reaction: 5'-Phosphoribosyl-4-carboxy-5-aminoimidazole => H+ + 5-carboxyamino-1-(5-phospho-D-ribosyl)imidazole (rxn18988)
Acid Phosphate Fluoride (cpd25524): formula HFNaO4P, charge -2, mass 137.967; SMILES O=P([O-])([O-])O.[F-].[Na+]; InChIKey CKVCFYYFFUHCDP-UHFFFAOYSA-K; synonyms Fluoride, Acid Phosphate; Fluoride, Acidulated Phosphate; NaPO3F; Phosphate Fluoride, Acidulated; acidulated phosphate fluoride; MetaCyc CPD-9010
Nbeta-acetylstreptothricin F (cpd25525): formula C21H38N8O9, charge 2, mass 544.0; SMILES CC(=O)NC(CCC[NH3+])CC(=O)N[C@@H]1[C@H](O)[C@@H](OC(N)=O)[C@@H](CO)O[C@H]1NC1=[NH+]C2C(O)CNC(=O)C2N1; InChIKey KNRGVMKMLCZEDK-RFCOGPCLSA-P; MetaCyc CPD-9012; reaction: Acetyl-CoA + Streptothricin F <=> CoA + H+ + Nbeta-acetylstreptothricin F (rxn22105)
formiminoalanine (cpd25526): formula C4H8N2O2, charge 0, mass 116.0; SMILES CC([NH+]=CN)C(=O)[O-]; InChIKey PYVSCWXYQWXOMA-UHFFFAOYSA-N; MetaCyc CPD-9013
formiminoglycine methyl ester (cpd25527): formula C4H11N2O2, charge 1, mass 118.0; SMILES COC(=O)CNC[NH3+]; InChIKey JUQBPTASTJGCOF-UHFFFAOYSA-O; MetaCyc CPD-9014
2-hydroxy-2-deaminotetrahydrofolate (cpd25528): formula C19H20N6O7, charge -2, mass 446.0; SMILES O=C([O-])CC[C@H](NC(=O)c1ccc(NC[C@H]2CNc3[nH]c(=O)[nH]c(=O)c3N2)cc1)C(=O)[O-]; InChIKey PYMHUTZITGQKAY-RYUDHWBXSA-L; MetaCyc CPD-9015
5,10-methylenetetrahydropteroyltriglutamate (cpd25531): formula C21H22N6O6, charge -2, mass 456.0; SMILES Nc1cc2c(c(=O)[nH]1)N1CN(c3ccc(C(=O)NC(CCC(=O)[O-])C(=O)[O-])cc3)CC1CN2; InChIKey UNLXWTBROHQLDM-UHFFFAOYSA-L; MetaCyc CPD-9018
5,10-methylenetetrahydropteroate (cpd25532): formula C15H15N6O3, charge -1, mass 327.0; SMILES Nc1nc2c(c(=O)[nH]1)N1CN(c3ccc(C(=O)[O-])cc3)C[C@H]1CN2; InChIKey KUVCSZHOXGXQDI-SNVBAGLBSA-M; MetaCyc CPD-9019
2-hydroxypurine (cpd25534): formula C5H3N4O, charge -1, mass 136.0; SMILES O=c1nc2[n-]cnc2c[nH]1; InChIKey CRIZPXKICGBNKG-UHFFFAOYSA-M; MetaCyc CPD-9023
allopurinol (cpd25535): formula C5H4N4O, charge 0, mass 136.0; SMILES O=c1[nH]cnc2[nH]ncc12; InChIKey OFCNXPDARWKPPY-UHFFFAOYSA-N; MetaCyc CPD-9024
N-hexanoyl-D,L-homoserine lactone (cpd25537): formula C10H17NO3, charge 0, mass 199.0; SMILES CCCCCC(=O)NC1CCOC1=O; InChIKey ZJFKKPDLNLCPNP-UHFFFAOYSA-N; MetaCyc CPD-9029
6-methylnicotinate (cpd25538): formula C7H6NO2, charge -1, mass 137.0; SMILES Cc1ccc(C(=O)[O-])cn1; InChIKey RZOKQIPOABEQAM-UHFFFAOYSA-M; MetaCyc CPD-9030
4,4'-dipyridyl disulfide (cpd25542): formula C10H8N2S2, charge 0, mass 220.0; SMILES c1cc(SSc2ccncc2)ccn1; InChIKey UHBAPGWWRFVTFS-UHFFFAOYSA-N; synonyms 4,4'-dithiodipyridine; Pyridine, 4,4'-dithiobis-; MetaCyc CPD-9046
2-amino-2-deoxy-D-glucitol 6-phosphate (cpd25543): formula C6H15NO8P, charge -1, mass 261.0; SMILES [NH3+][C@@H](CO)[C@@H](O)[C@H](O)[C@H](O)COP(=O)([O-])[O-]; InChIKey LBNVXZROMBUNNQ-SLPGGIOYSA-M; synonyms 2-amino-2-deoxy-6-O-phosphono-D-glucitol; 2-amino-2-deoxy-glucitol 6-phosphate; 2-amino-2-deoxyglucitol 6-phosphate; 2-amino-2-deoxyglucitol-6-phosphate; 2-deoxy-2-amino glucitol-6-phosphate; 2-deoxy-2-amino-D-glucitol 6-phosphate; MetaCyc CPD-9051
2-nitrobenzaldehyde (cpd25547): formula C7H5NO3, charge 0, mass 151.0; SMILES O=Cc1ccccc1[N+](=O)[O-]; InChIKey CMWKITSNTDAEDT-UHFFFAOYSA-N; synonyms o-nitrobenzaldehyde; MetaCyc CPD-9059
D-mannono-gamma-lactone (cpd25548): formula C6H10O6, charge 0, mass 178.0; SMILES O=C1O[C@H]([C@H](O)CO)[C@H](O)[C@@H]1O; InChIKey SXZYCXMUPBBULW-SQOUGZDYSA-N; synonyms D-mannonic acid-1,4-lactone; D-mannonic acid-gamma-lactone; D-mannono-1,4-lactone; MetaCyc CPD-9062
1,4-dibromo-2,3-butanedione (cpd25550): formula C4H4Br2O2, charge 0, mass 244.0; SMILES O=C(CBr)C(=O)CBr; InChIKey RZMOICJDRADLCT-UHFFFAOYSA-N; synonyms 2,2'-Dibromobiacetyl; MetaCyc CPD-9077
3,4-hexanedione (cpd25551): formula C6H10O2, charge 0, mass 114.0; SMILES CCC(=O)C(=O)CC; InChIKey KVFQMAZOBTXCAZ-UHFFFAOYSA-N; MetaCyc CPD-9078
2,3-heptanedione (cpd25552): formula C7H12O2, charge 0, mass 128.0; SMILES CCCCC(=O)C(C)=O; InChIKey FJPGAMCQJNLTJC-UHFFFAOYSA-N; synonyms Acetyl pentanoyl; Acetyl valeryl; acetyl pentanoyl; acetyl valeryl; MetaCyc CPD-9080
2,3-hexanedione (cpd25553): formula C6H10O2, charge 0, mass 114.0; SMILES CCCC(=O)C(C)=O; InChIKey MWVFCEVNXHTDNF-UHFFFAOYSA-N; synonyms Acetylbutyryl; Methyl propyl diketone; acetylbutyryl; methyl propyl diketone; MetaCyc CPD-9081
4-benzylpyridine (cpd25554): formula C12H11N, charge 0, mass 169.0; SMILES c1ccc(Cc2ccncc2)cc1; InChIKey DBOLXXRVIFGDTI-UHFFFAOYSA-N; synonyms Pyridine, 4-(phenylmethyl)-; gamma-Benzylpyridine; MetaCyc CPD-9082
cob(I)yrate (cpd25555): formula C45H67CoN10O8, charge 0, mass 933.001; SMILES CC1=C2N=C(/C=C3N=C(/C(C)=C4\[N]([CoH3+])[C@H]([C@H](CC(N)=O)[C@@]4(C)CCC(=O)[O-])[C@]4(C)N=C1[C@@H](CCC(N)=O)[C@]4(C)CC(N)=O)[C@@H](CCC(N)=O)C\3(C)C)[C@@H](CCC(N)=O)[C@]2(C)CC(N)=O; synonyms cob(I)yric acid; cobyrate; cobyric acid; cobyrinate-abcdeg-hexamide; MetaCyc CPD-9083
bacteriochlorophyll d (cpd25559): formula C48H55MgN4O4R3, charge 0; SMILES *Cc1c2c3[n]4c1=CC1=[N]5->[Mg]46<-[N]4=C(C=3CC2=O)[C@@H](CCC(=O)OC/C=C(\C)CC/C=C(\C)CCC=C(C)C)[C@H](C)C4=Cc2c(C)c(C(C)O)c([n]26)C=C5C(C)=C1CC(*)*; synonyms CPD-9093; a bacteriochlorophyll d; MetaCyc CPD-9093; reaction: H+ + Farnesyldiphosphate + CPD-18866 <=> PPi + bacteriochlorophyll d (rxn41128)
bacteriochlorophyll e (cpd25560): formula C49H55MgN4O5R3, charge 0; SMILES *Cc1c2c3[n]4c1=CC1=[N]5->[Mg]46<-[N]4=C(C=3CC2=O)[C@@H](CCC(=O)OC/C=C(\C)CC/C=C(\C)CCC=C(C)C)[C@H](C)C4=C(C)c2c(C)c(C(C)O)c([n]26)C=C5C(C=O)=C1CC(*)*; synonyms CPD-9094; a bacteriochlorophyll e; MetaCyc CPD-9094; reaction: H+ + Farnesyldiphosphate + Chlorophyllide-e <=> PPi + bacteriochlorophyll e (rxn46450)
bacteriochlorophyll g (cpd25561): formula C50H55MgN4O5R3, charge 0, mass 821.353; SMILES *Cc1c2c3[n]4c1=CC1=[N]5->[Mg]46<-[N]4=C(C=3C(C(=O)OC)C2=O)[C@@H](CCC(=O)OC/C=C(\C)CC/C=C(\C)CCC=C(C)C)[C@H](C)C4=Cc2c(C)c(C=C)c([n]26)C=C5C(C)=C1CC(*)*; MetaCyc CPD-9095
binuclear-iron-cluster (cpd25568): MetaCyc CPD-9103
alpha-butene (cpd25569): formula C5H10, charge 0, mass 70.0; SMILES C=CCCC; InChIKey YWAKXRMUMFPDSH-UHFFFAOYSA-N; synonyms alpha-butylene; butylene; ethylethylene; n-butene; n-butylene; pent-1-ene; MetaCyc CPD-24204, CPD-9111
2-nitrophenylgalactoside (cpd25570): formula C12H15NO8, charge 0, mass 301.0; SMILES O=[N+]([O-])c1ccccc1OC1O[C@H](CO)[C@H](O)[C@H](O)[C@H]1O; InChIKey KUWPCJHYPSUOFW-SCWFEDMQSA-N; synonyms 2-nitrophenyl-beta-galactoside; ONPG; o-nitrophenyl-beta-galactoside; MetaCyc CPD-9115
phenyl-beta-D-galactopyranoside (cpd25571): formula C12H16O6, charge 0, mass 256.0; SMILES OC[C@H]1OC(Oc2ccccc2)[C@H](O)[C@@H](O)[C@H]1O; InChIKey NEZJDVYDSZTRFS-SCWFEDMQSA-N; synonyms phenyl-beta-galactoside; MetaCyc CPD-9117
2-amino-3-methylphenol (cpd25572): formula C7H9NO, charge 0, mass 123.0; SMILES Cc1cccc(O)c1N; InChIKey FEDLEBCVFZMHBP-UHFFFAOYSA-N; synonyms 2-amino-m-cresol; MetaCyc CPD-9130
2-amino-4-chlorophenol (cpd25573): formula C6H6ClNO, charge 0, mass 143.0; SMILES Nc1cc(Cl)ccc1O; InChIKey SWFNPENEBHAHEB-UHFFFAOYSA-N; MetaCyc CPD-9131
toluene diisocyanate (cpd25574): formula C9H6N2O2, charge 0, mass 174.0; SMILES Cc1c(N=C=O)cccc1N=C=O; InChIKey RUELTTOHQODFPA-UHFFFAOYSA-N; MetaCyc CPD-9139
3-methyl-4-nitrophenol (cpd25575): formula C7H7NO3, charge 0, mass 153.0; SMILES Cc1cc(O)ccc1[N+](=O)[O-]; InChIKey PIIZYNQECPTVEO-UHFFFAOYSA-N; synonyms 4-nitro-3-cresol; 4-nitro-5-methylphenol; 4-nitro-m-cresol; 5-hydroxy-2-nitrotoluene; MetaCyc CPD-9140
2-hydroxy-5-nitropenta-2,4-dienoate (cpd25578): formula C5H4NO5, charge -1, mass 159.0; SMILES O=C([O-])/C(O)=C\C=C\[N+](=O)[O-]; InChIKey AWIWLUIOYDCPBC-ZPUQHVIOSA-M; synonyms 2-hydroxy-5-nitropenta-2,4-dienoic acid; HNPA; MetaCyc CPD-9144; reaction: H2O + 2-hydroxy-5-nitro-6-oxohepta-2,4-dienoate => Acetate + H+ + 2-hydroxy-5-nitropenta-2,4-dienoate (rxn25174)
5-methyl-picolinate (cpd25582): formula C7H6NO2, charge -1, mass 137.0; SMILES Cc1ccc(C(=O)[O-])nc1; InChIKey HWMYXZFRJDEBKC-UHFFFAOYSA-M; synonyms 5-methyl-picolinic acid; MetaCyc CPD-9149; reaction: 2-amino-5-methyl-muconate semialdehyde => H2O + H+ + 5-methyl-picolinate (rxn25177)
rubredoxin Fe-S center (cpd25594): MetaCyc CPD-9171
4-ethylbenzoate (cpd25595): formula C9H9O2, charge -1, mass 150.0; SMILES CCc1ccc(C(=O)[O-])cc1; InChIKey ZQVKTHRQIXSMGY-UHFFFAOYSA-M; MetaCyc CPD-9172
1,4-dicarboxynaphthalene (cpd25596): formula C12H6O4, charge -2, mass 216.0; SMILES O=C([O-])c1ccc(C(=O)[O-])c2ccccc12; InChIKey ABMFBCRYHDZLRD-UHFFFAOYSA-L; MetaCyc CPD-9174
N-vanillyl octanamide (cpd25597): formula C16H25NO3, charge 0, mass 279.0; SMILES CCCCCCCC(=O)NCc1ccc(O)c(OC)c1; InChIKey JYZDUDMWJFJCON-UHFFFAOYSA-N; MetaCyc CPD-9180
5-ene-7-methyl norcapsaicin (cpd25598): formula C17H25NO3, charge 0, mass 291.0; SMILES COc1cc(CNC(=O)CCCCC=C(C)C)ccc1O; InChIKey WXTIJQRVQDXFGS-UHFFFAOYSA-N; synonyms norcapsaicin; MetaCyc CPD-9181; reaction: Vanillylamine + 7-methyloct-6-enoyl-CoA <=> CoA + H+ + 5-ene-7-methyl norcapsaicin (rxn59530)
N-vanillyl nonanamide (cpd25599): formula C17H27NO3, charge 0, mass 293.0; SMILES CCCCCCCCC(=O)NCc1ccc(O)c(OC)c1; InChIKey RGOVYLWUIBMPGK-UHFFFAOYSA-N; MetaCyc CPD-9183
IDP-D-mannose (cpd25600): formula C16H22N4O16P2, charge -2, mass 590.0; SMILES O=c1[nH]cnc2c1ncn2[C@@H]1O[C@H](COP(=O)([O-])OP(=O)([O-])O[C@H]2O[C@H](CO)[C@@H](O)[C@H](O)[C@@H]2O)[C@@H](O)[C@H]1O; InChIKey MDCWIRPAAZMRRI-RYRBFGMPSA-L; MetaCyc CPD-9187
2,2-Dihydroxyindane-1,3-dione (cpd25601): formula C9H6O4, charge 0, mass 178.0; SMILES O=C1c2ccccc2C(=O)C1(O)O; InChIKey FEMOMIGRRWSMCU-UHFFFAOYSA-N; synonyms ninhydrin; MetaCyc CPD-9188
4,7-diphenyl-1,10-phenanthroline (cpd25602): formula C24H16N2, charge 0, mass 332.0; SMILES c1ccc(-c2ccnc3c2ccc2c(-c4ccccc4)ccnc23)cc1; InChIKey DHDHJYNTEFLIHY-UHFFFAOYSA-N; synonyms bathophenanthroline; MetaCyc CPD-9197
3-exomethylenecephalosporin-C (cpd25604): formula C14H18N3O6S, charge -1, mass 357.0; SMILES C=C1CSC2[C@H](NC(=O)CCC[C@@H]([NH3+])C(=O)[O-])C(=O)N2C1C(=O)[O-]; InChIKey BWZHRGCVOALLHA-QDEBGFIHSA-M; MetaCyc CPD-9208
alpha-solanine (cpd25605): formula C45H74NO15, charge 1, mass 867.0; SMILES C[C@H]1CC[C@@H]2[C@@H](C)[C@H]3[C@H](C[C@H]4[C@@H]5CC=C6C[C@@H](O[C@@H]7O[C@H](CO)[C@H](O)[C@H](O[C@@H]8O[C@H](CO)[C@@H](O)[C@H](O)[C@H]8O)[C@H]7O[C@@H]7O[C@@H](C)[C@H](O)[C@@H](O)[C@H]7O)CC[C@]6(C)[C@H]5CC[C@]34C)[NH+]2C1; InChIKey ZGVSETXHNHBTRK-UDJLNJFBSA-O; MetaCyc CPD-9211; reaction: UDP-L-rhamnose + beta-solanine <=> UDP + H+ + alpha-solanine (rxn25211)
Phenethicilin (cpd25610): formula C17H19N2O5S, charge -1, mass 364.0; SMILES CC(Oc1ccccc1)C(=O)N[C@@H]1C(=O)N2[C@@H]1SC(C)(C)[C@@H]2C(=O)[O-]; InChIKey NONJJLVGHLVQQM-JHXYUMNGSA-M; synonyms Pheneticillin; phenethicillin; pheneticillin; phenoxyethylpenicillin; MetaCyc CPD-9222
phenoxypropylpenicillin (cpd25611): formula C18H21KN2O5S, charge 0, mass 416.532; SMILES CCC(Oc1ccccc1)C(=O)N[C@@H]1C(=O)N2[C@@H]1SC(C)(C)[C@@H]2C(=O)[O-]~[K+]; synonyms propicillin; MetaCyc CPD-9223